Recon3D: Bile acid synthesis
Organism: Homo sapiens
185 reactions and 57 genes.

- H+ + NADPH + 7alpha-Hydroxycholest-4-en-3-one → NADP+ + 7alpha-Hydroxy-5beta-cholestan-3-one in the cytosol. Aldo-keto reductase family 1, member D1 (delta 4-3-ketosteroid-5-beta-reductase) (EC 1.3.99.6), encoded by AKR1D1.
- H+ + NADH + 7alpha-Hydroxy-5beta-cholestan-3-one → NAD+ + 3alpha,7alpha-Dihydroxy-5beta-cholestane in the cytosol. Aldo-keto reductase family 1, member C4 (chlordecone reductase; 3-alpha hydroxysteroid dehydrogenase, type I; dihydrodiol dehydrogenase 4) (EC 1.1.1.50), encoded by AKR1C4.
- H+ + NADPH + O2 + 3alpha,7alpha-Dihydroxy-5beta-cholestane → 5beta-cholestane-3alpha,7alpha,27-triol + H2O + NADP+ in the cytosol. RE1826, no gene assigned.
- 5beta-cholestane-3alpha,7alpha,27-triol + NAD+ ⇌ H+ + NADH + 3alpha,7alpha-Dihydroxy-5beta-cholestan-26-al in the cytosol. RE1804, no gene assigned.
- H2O + NAD+ + 3alpha,7alpha-Dihydroxy-5beta-cholestan-26-al ⇌ 3alpha,7alpha-Dihydroxy-5beta-cholestanate + 2 H+ + NADH in the cytosol. 3Alpha, 7Alpha-Dihydroxy-5Beta-Cholestan-26-Al:NAD+ Oxidoreductase Bile Acid Biosynthesis, encoded by ALDH3A2 or ALDH2 or ALDH1B1 or ALDH9A1 or ALDH7A1.
- H2O + NADP+ + 3alpha,7alpha-Dihydroxy-5beta-cholestan-26-al ⇌ 3alpha,7alpha-Dihydroxy-5beta-cholestanate + 2 H+ + NADPH in the cytosol. RE1807, no gene assigned.
- ATP + CoA + 3alpha,7alpha-Dihydroxy-5beta-cholestanate → AMP + 3alpha,7alpha-Dihydroxy-5beta-cholestanoyl-CoA + Diphosphate in the cytosol. Activation of Bile Acid, 3A, 7A-Dihydroxycoprostanic Acid, no gene assigned.
- CoA + 3alpha,7alpha-Dihydroxy-5beta-cholestanoyl-CoA + O2 → Chenodeoxycholoyl coenzyme a + H2O + Propanoyl-CoA in the cytosol. Propionyl Coenzyme A C2-Trimethyltridecanoyltransferase, no gene assigned.
- Chenodeoxycholoyl coenzyme a + Glycine ⇌ CoA + Chenodeoxyglycocholate in the cytosol. Glycine N-choloyltransferase EC:2.3.1.65, encoded by BAAT.
- Chenodeoxyglycocholate + 3'-Phosphoadenylyl sulfate → Glycochenodeoxycholic acid 3-sulfate + H+ + Adenosine 3',5'-bisphosphate in the cytosol. Glycochenodeoxycholic acid sulfotransferase, encoded by SULT2A1.
- Chenodeoxycholoyl coenzyme a + H2O → Chenodeoxycholate + CoA + H+ in the cytosol. Palmitoyl Coenzyme A Hydrolase (EC 3.1.2.27), encoded by ACOT6 or ACOT1 or BAAT.
- Chenodeoxycholate + H+ + NADPH + O2 → 7-Ketolithocholate + 2 H2O + NADP+ in the cytosol. Formation of 7-Ketolithocholate, no gene assigned.
- 7-Ketolithocholate + H+ + NADPH → Ursodeoxycholate + NADP+ in the cytosol. Formation of Ursodeoxycholate, no gene assigned.
- Ursodeoxycholate + ATP + CoA → AMP + Diphosphate + Ursodeoxycholyl Coenzyme A in the cytosol. Formation of Ursodeoxycholyl Coa, no gene assigned.
- Taurine + Ursodeoxycholyl Coenzyme A → Tauroursodeoxycholate + CoA + H+ in the cytosol. Formation of Tauroursodeoxycholate, encoded by BAAT.
- Tauroursodeoxycholate [cytosol] + ATP [cytosol] + H2O [cytosol] → Tauroursodeoxycholate [extracellular space] + ADP [cytosol] + H+ [cytosol] + Phosphate [cytosol]. Transport of Bile Acid, Tauroursodeoxycholate, Active Transport, encoded by ABCB11 or ABCC3 or ABCC11.
- Tauroursodeoxycholate + 3'-Phosphoadenylyl sulfate → H+ + Adenosine 3',5'-bisphosphate + Tauroursodeoxycholic acid 3-sulfate in the cytosol. Tauroursodeoxycholic acid sulfotransferase, encoded by SULT2A1.
- Glycine + Ursodeoxycholyl Coenzyme A → Glycoursodeoxycholate + CoA + H+ in the cytosol. Formation of Glycoursodeoxycholate, encoded by BAAT.
- Glycoursodeoxycholate [cytosol] + ATP [cytosol] + H2O [cytosol] → Glycoursodeoxycholate [extracellular space] + ADP [cytosol] + H+ [cytosol] + Phosphate [cytosol]. Transport of Bile Acid, Glycoursodeoxycholate, Active Transport, encoded by ABCB11 or ABCC3 or ABCC11.
- Glycoursodeoxycholate + 3'-Phosphoadenylyl sulfate → Glycoursodeoxycholic acid 3-sulfate + H+ + Adenosine 3',5'-bisphosphate in the cytosol. Glycoursodeoxycholic acid sulfotransferase, encoded by SULT2A1.
- Ursodeoxycholate + 3'-Phosphoadenylyl sulfate → H+ + Adenosine 3',5'-bisphosphate + Ursodeoxycholic acid 3-sulfate in the cytosol. Ursodeoxycholic acid sulfotransferase, encoded by SULT2A1.
- Chenodeoxycholate + H+ + NADPH + O2 → H2O + Hyocholic acid; gamma-Muricholate + NADP+ in the cytosol. Chenodeoxycholic acid 6alpha-hydroxylase, encoded by CYP3A4.
- Hyocholic acid; gamma-Muricholate + UDP-D-glucuronate → Hyocholic acid-24glucuronide, HCA-24G + UDP in the cytosol. UDP-Glucuronosyltransferase (UGT) cytosolic (hyocholic acid), encoded by UGT2B7 or UGT2A1 or UGT2A3.
- Hyocholic acid; gamma-Muricholate + UDP-D-glucuronate → Hyocholic acid-6glucuronide, HCA-6G + UDP in the cytosol. UDP-Glucuronosyltransferase (UGT) cytosolic (hyocholic acid), encoded by UGT2B4 or UGT2B7.
- Chenodeoxycholate + H+ + NADPH + O2 → 3-Dehydrochenodeoxychollyc acid; 7oxo-3alpha-hydroxy-5beta-cholan-24-oic acid + 2 H2O + NADP+ in the cytosol. 3-dehydro-chenodehydroxycholic acid formation, encoded by CYP3A4.
- Chenodeoxycholate + UDP-D-glucuronate → Chenodeoxycholic acid-24glucuronide, CDCA-24G + UDP in the cytosol. UDP-Glucuronosyltransferase (UGT) cytosolic (chenodeoxycholic acid), encoded by UGT1A3 or UGT2A1 or UGT2A3.
- Chenodeoxycholate + UDP-D-glucuronate → Chenodeoxycholic acid-3glucuronide, CDCA-3G + UDP in the cytosol. UDP-Glucuronosyltransferase (UGT) cytosolic (chenodeoxycholic acid), encoded by UGT2B7 or UGT2A1 or UGT2A3.
- Chenodeoxycholate + ATP + CoA → AMP + Chenodeoxycholoyl coenzyme a + Diphosphate in the cytosol. Chenodeoxycholate:CoA ligase (AMP-forming) Bile acid biosynthesis EC:6.2.1.7 (EC 6.2.1.3), encoded by SLC27A5.
- Chenodeoxycholoyl coenzyme a + Taurine ⇌ CoA + Taurochenodeoxycholate in the cytosol. Bile Acid-CoA:Amino Acid N-Acyltransferase (EC 2.3.1.65), encoded by BAAT.
- NADPH + O2 + Taurochenodeoxycholate → H2O + NADP+ + Taurohyocholic acid; N-(3alpha,6alpha,7alpha-Trihydroxy-5beta-cholan-24-oyl)taurine in the cytosol. Taurochenodeoxycholic acid 6alpha-hydroxylase, encoded by CYP3A4.
- 3'-Phosphoadenylyl sulfate + Taurochenodeoxycholate → H+ + Adenosine 3',5'-bisphosphate + Taurochenodeoxycholic acid 3-sulfate in the cytosol. Taurochenodeoxycholic acid sulfotransferase, encoded by SULT2A1.
- H2O + Propanoyl-CoA ⇌ CoA + H+ + Propionate (n-C3:0) in the cytosol. Palmitoyl Coenzyme A Hydrolase, encoded by ACOT6 or ACOT1 or BAAT.
- NAD+ + 3alpha,7alpha,26-Trihydroxy-5beta-cholestane ⇌ H+ + NADH + 3alpha,7alpha-Dihydroxy-5beta-cholestan-26-al in the cytosol. Alcohol dehydrogenase Bile acid biosynthesis EC:1.1.1.1, encoded by (ADH1A and ADH1B and ADH1C) or ADH6 or ADH7 or ADH5 or ADH4.
- H+ + NADPH + O2 + 3alpha,7alpha-Dihydroxy-5beta-cholestane → H2O + NADP+ + 3alpha,7alpha,26-Trihydroxy-5beta-cholestane in the cytosol. Cholestanetriol 26-Monooxygenase, encoded by CYP27A1.
- NADP+ + 3alpha,7alpha-Dihydroxy-5beta-cholestane ⇌ H+ + NADPH + 7alpha-Hydroxy-5beta-cholestan-3-one in the cytosol. 3alpha,7alpha-Dihydroxy-5beta-cholestane:NADP+ oxidoreductase (B-specific); 3alpha,7alpha-Dihydroxy-5beta-cholestane:NADP+ oxidoreductase Bile acid biosynthesis EC:1.1.1.50, encoded by AKR1C4.
- Chsterol c + H+ + NADPH + O2 → H2O + NADP+ + 25-Hydroxycholesterol in the endoplasmic reticulum. Cholesterol 25-hydroxylase, encoded by CH25H.
- H+ + NADPH + O2 + 25-Hydroxycholesterol → H2O + NADP+ + 7-alpha,25-Dihydroxycholesterol in the endoplasmic reticulum. Oxysterol 7alpha-hydroxylase (EC 1.14.13.100), encoded by CYP7B1.
- NADP+ + 25-Hydroxycholesterol ⇌ H+ + NADPH + 7alpha-Hydroxycholest-4-en-3-one in the endoplasmic reticulum. Cholest-5-ene-3beta,7alpha-diol:NAD+ 3-oxidoreductase Bile acid biosynthesis EC:1.1.1.181, encoded by HSD3B7.
- H+ + NADPH + O2 + 7alpha-Hydroxycholest-4-en-3-one → H2O + NADP+ + 7alpha,12alpha-Dihydroxycholest-4-en-3-one in the endoplasmic reticulum. Sterol 12-alpha-hydroxylase (EC 1.14.13.95), encoded by CYP8B1.
- ATP [endoplasmic reticulum] + H2O [endoplasmic reticulum] + 7alpha,12alpha-Dihydroxycholest-4-en-3-one [endoplasmic reticulum] → ADP [endoplasmic reticulum] + H+ [endoplasmic reticulum] + Phosphate [endoplasmic reticulum] + 7alpha,12alpha-Dihydroxycholest-4-en-3-one [cytosol]. Active transport, no gene assigned.
- H+ + NADPH + 7alpha,12alpha-Dihydroxycholest-4-en-3-one → NADP+ + 7alpha,12alpha-Dihydroxy-5beta-cholestan-3-one in the cytosol. Aldo-keto reductase family 1, member D1 (delta 4-3-ketosteroid-5-beta-reductase) (EC 1.3.99.6), encoded by AKR1D1.
- NADP+ + 3alpha,7alpha,12alpha-Trihydroxy-5beta-cholestane ⇌ H+ + NADPH + 7alpha,12alpha-Dihydroxy-5beta-cholestan-3-one in the cytosol. 3alpha,7alpha,12alpha-Trihydroxy-5beta-cholestane:NADP+ oxidoreductase (B-specific); 3alpha,7alpha,12alpha-Trihydroxy-5beta-cholestane:NADP+ oxidoreductase Bile acid biosynthesis EC:1.1.1.50, encoded by AKR1C4.
- H+ + NADH + 7alpha,12alpha-Dihydroxy-5beta-cholestan-3-one → NAD+ + 3alpha,7alpha,12alpha-Trihydroxy-5beta-cholestane in the cytosol. Aldo-keto reductase family 1, member C4 (chlordecone reductase; 3-alpha hydroxysteroid dehydrogenase, type I; dihydrodiol dehydrogenase 4) (EC 1.1.1.50), encoded by AKR1C4.
- H+ + NADPH + O2 + 3alpha,7alpha,12alpha-Trihydroxy-5beta-cholestane → H2O + NADP+ + 3alpha,7alpha,12alpha,26-Tetrahydroxy-5beta-cholestane in the cytosol. 5Beta-Cholestane-3Alpha, 7Alpha, 12Alpha-Triol, NADPH:Oxygen Oxidoreductase (26-Hydroxylating) Bile Acid Biosynthesis, encoded by CYP27A1.
- H+ + NADPH + O2 + 3alpha,7alpha,12alpha,26-Tetrahydroxy-5beta-cholestane → 5beta-cholestane-3alpha,7alpha,12alpha,27,27-pentaol + H2O + NADP+ in the cytosol. RE3251, no gene assigned.
- 5beta-cholestane-3alpha,7alpha,12alpha,27,27-pentaol ⇌ 3alpha,7alpha,12alpha-trihydroxy-5beta-cholestan-27-al + H2O in the cytosol. RE3252, no gene assigned.
- NAD+ + 3alpha,7alpha,12alpha,26-Tetrahydroxy-5beta-cholestane ⇌ 3alpha,7alpha,12alpha-trihydroxy-5beta-cholestan-27-al + H+ + NADH in the cytosol. RE2625, no gene assigned.
- 3alpha,7alpha,12alpha-trihydroxy-5beta-cholestan-27-al + H2O + NADP+ ⇌ 2 H+ + NADPH + 3alpha,7alpha,12alpha-Trihydroxy-5beta-cholestanoate in the cytosol. RE2626, no gene assigned.
- ATP + CoA + 3alpha,7alpha,12alpha-Trihydroxy-5beta-cholestanoate → AMP + 3alpha,7alpha,12alpha-Trihydroxy-5beta-cholestanoyl-CoA + Diphosphate in the cytosol. Cholate Coenzyme A Ligase, encoded by SLC27A5 or SLC27A2.
- 2 H+ + NADH + 3alpha,7alpha,12alpha-Trihydroxy-5beta-cholestanoate ⇌ 3alpha,7alpha,12alpha-trihydroxy-5beta-cholestan-27-al + H2O + NAD+ in the cytosol. Aldehyde Dehydrogenase (NAD+), encoded by ALDH9A1 or ALDH3A1.
- NAD+ + 7 alpha-Hydroxycholesterol ⇌ H+ + NADH + 7alpha-Hydroxycholest-4-en-3-one in the endoplasmic reticulum. Hydroxy-delta-5-steroid dehydrogenase, 3 beta- and steroid delta-isomerase 7 (EC 1.1.1.181), encoded by HSD3B1 or HSD3B2.
- NAD+ + 27-Hydroxycholesterol ⇌ H+ + NADH + 7alpha-Hydroxycholest-4-en-3-one in the endoplasmic reticulum. RE2814, no gene assigned.
- H+ + NADH + O2 + 7alpha-Hydroxycholest-4-en-3-one → H2O + NAD+ + 7alpha,12alpha-Dihydroxycholest-4-en-3-one in the endoplasmic reticulum. Sterol 12-alpha-hydroxylase (nadh), encoded by CYP8B1.
- H+ + NADPH + O2 + 3alpha,7alpha,12alpha-Trihydroxy-5beta-cholestane → H2O + NADP+ + 3alpha,7alpha,12alpha,26-Tetrahydroxy-5beta-cholestane in the mitochondria. 5-beta-cholestane-3-alpha,7-alpha,12-alpha-triol 27-hydroxylase (EC 1.14.13.15), encoded by CYP27A1.
- NAD+ + 3alpha,7alpha,12alpha,26-Tetrahydroxy-5beta-cholestane ⇌ 3alpha,7alpha,12alpha-trihydroxy-5beta-cholestan-27-al + H+ + NADH in the mitochondria. RE2625M, encoded by CYP27A1.
- 3alpha,7alpha,12alpha-trihydroxy-5beta-cholestan-27-al + H2O + NADP+ ⇌ 2 H+ + NADPH + 3alpha,7alpha,12alpha-Trihydroxy-5beta-cholestanoate in the mitochondria. RE2626M, encoded by CYP27A1.
- 2 H+ + NADH + 3alpha,7alpha,12alpha-Trihydroxy-5beta-cholestanoate → 3alpha,7alpha,12alpha-trihydroxy-5beta-cholestan-27-al + H2O + NAD+ in the mitochondria. Aldehyde Dehydrogenase (NAD+), encoded by ALDH2 or ALDH1B1 or ALDH7A1.
- 3alpha,7alpha,12alpha-trihydroxy-5beta-cholestan-27-al + H2O ⇌ 5beta-cholestane-3alpha,7alpha,12alpha,27,27-pentaol in the mitochondria. Cholestanetriol 26-Monooxygenase, encoded by CYP27A1.
- H+ + NADPH + O2 + 3alpha,7alpha,12alpha,26-Tetrahydroxy-5beta-cholestane → 5beta-cholestane-3alpha,7alpha,12alpha,27,27-pentaol + H2O + NADP+ in the mitochondria. RE3251, encoded by CYP27A1.
- NADP+ + 3alpha,7alpha,12alpha,26-Tetrahydroxy-5beta-cholestane → H+ + NADPH + 3alpha,7alpha,12alpha-Trihydroxy-5beta-cholestan-26-al in the mitochondria. 5-beta-cholestane-3-alpha,7-alpha,12-alpha-triol 27-hydroxylase, encoded by CYP27A1.
- NADPH + O2 + 3alpha,7alpha,12alpha-Trihydroxy-5beta-cholestan-26-al → H2O + NADP+ + 3alpha,7alpha,12alpha-Trihydroxy-5beta-cholestanoate in the mitochondria. 5-beta-cholestane-3-alpha,7-alpha,12-alpha-triol 27-hydroxylase (EC 1.14.13.15), encoded by CYP27A1.
- H+ + NADPH + O2 + 3alpha,7alpha-Dihydroxy-5beta-cholestane → H2O + NADP+ + 3alpha,7alpha,26-Trihydroxy-5beta-cholestane in the mitochondria. 5-beta-cytochrome P450, family 27, subfamily A, polypeptide 1 (EC 1.14.13.15), encoded by CYP27A1.
- H+ + NADPH + O2 + 3alpha,7alpha,26-Trihydroxy-5beta-cholestane → 2 H2O + NADP+ + 3alpha,7alpha-Dihydroxy-5beta-cholestan-26-al in the mitochondria. 5-beta-cytochrome P450, family 27, subfamily A, polypeptide 1, encoded by CYP27A1.
- NAD+ + 3alpha,7alpha,26-Trihydroxy-5beta-cholestane ⇌ H+ + NADH + 3alpha,7alpha-Dihydroxy-5beta-cholestan-26-al in the mitochondria. RE1804M, encoded by CYP27A1.
- H2O + NADP+ + 3alpha,7alpha-Dihydroxy-5beta-cholestan-26-al ⇌ 3alpha,7alpha-Dihydroxy-5beta-cholestanate + 2 H+ + NADPH in the mitochondria. RE1807, encoded by CYP27A1.
- NADPH + O2 + 3alpha,7alpha-Dihydroxy-5beta-cholestan-26-al → 3alpha,7alpha-Dihydroxy-5beta-cholestanate + H2O + NADP+ in the mitochondria. Cytochrome P450 27 (EC 1.14.13.15), encoded by CYP27A1.
- NADP+ + 3alpha,7alpha,26-Trihydroxy-5beta-cholestane → H+ + NADPH + 3alpha,7alpha-Dihydroxy-5beta-cholestan-26-al in the mitochondria. Cholestanetriol 26-Monooxygenase, encoded by CYP27A1.
- Chsterol c + H+ + NADPH + O2 → H2O + NADP+ + 24-Hydroxycholesterol in the endoplasmic reticulum. Cytochrome P450, family 46, subfamily A, polypeptide 1 (EC 1.14.13.98), encoded by CYP46A1.
- H+ + NADPH + O2 + 24-Hydroxycholesterol → H2O + NADP+ + 7-alpha,24(S)-Dihydroxycholesterol in the endoplasmic reticulum. Oxysterol 7-alpha-hydroxylase (EC 1.14.13.99), encoded by CYP39A1.
- Chsterol c + H+ + NADPH + O2 → H2O + NADP+ + 7 alpha-Hydroxycholesterol in the endoplasmic reticulum. Cytochrome P450, family 7, subfamily A, polypeptide 1 (EC 1.14.13.17), encoded by CYP7A1.
- NADP+ + 7 alpha-Hydroxycholesterol → H+ + NADPH + 7alpha-Hydroxycholest-4-en-3-one in the endoplasmic reticulum. Hydroxy-delta-5-steroid dehydrogenase, 3 beta- and steroid delta-isomerase 7 (EC 1.1.1.181), encoded by HSD3B7.
- ATP + CoA + 3alpha,7alpha-Dihydroxy-5beta-cholestanate → AMP + 3alpha,7alpha-Dihydroxy-5beta-cholestanoyl-CoA + Diphosphate in the peroxisome/glyoxysome. Very-long-chain-fatty-acid-CoA ligase (EC 6.2.1.7), encoded by SLC27A2 or SLC27A5.
- 3alpha,7alpha-Dihydroxy-5beta-cholestanoyl-CoA + 0.5 O2 → 3alpha,7alpha-Dihydroxy-5beta-cholest-24-enoyl-CoA + H2O in the peroxisome/glyoxysome. Alpha-methylacyl-CoA racemase (reductase), encoded by AMACR or AMACR.
- 3 CO2 + 8 CoA + 7 3alpha,7alpha-Dihydroxy-5beta-cholest-24-enoyl-CoA + 2 H2O → 7 Chenodeoxyglycocholoyl-CoA + 8 Propanoyl-CoA in the peroxisome/glyoxysome. Peroxisomal Thiolase 2, encoded by SCP2.
- Chenodeoxyglycocholoyl-CoA + Glycine → CoA + Chenodeoxyglycocholate in the peroxisome/glyoxysome. Bile acid Coenzyme A: amino acid N-acyltransferase (EC 2.3.1.65), encoded by BAAT.
- Chenodeoxycholoyl coenzyme a + 4 H+ + Propanoyl-CoA → CoA + 3alpha,7alpha-Dihydroxy-5beta-cholestanoyl-CoA + H2O in the peroxisome/glyoxysome. Propanoyl Coenzyme A:Acetyl Coenzyme A C-Acyltransferase Bile Acid Biosynthesis, encoded by (ACAA2 and HADHB) or (HADHB and ACAA1).
- CoA + 3alpha,7alpha-Dihydroxy-5beta-cholestanoyl-CoA + O2 → Chenodeoxycholoyl coenzyme a + H2O + Propanoyl-CoA in the peroxisome/glyoxysome. Peroxisomal thiolase 2, encoded by SCP2.
- Chenodeoxycholoyl coenzyme a + Glycine → CoA + Chenodeoxyglycocholate in the peroxisome/glyoxysome. Bile acid Coenzyme A: amino acid N-acyltransferase, encoded by BAAT.
- Chenodeoxycholoyl coenzyme a + Taurine ⇌ CoA + Taurochenodeoxycholate in the peroxisome/glyoxysome. Bile acid Coenzyme A: amino acid N-acyltransferase (EC 2.3.1.65), encoded by BAAT.
- 3alpha,7alpha-Dihydroxy-5beta-cholest-24-enoyl-CoA + H2O → 3alpha,7alpha,24-Trihydroxy-5beta-cholestanoyl-CoA in the peroxisome/glyoxysome. 3Alpha, 7Alpha, 12Alpha-Trihydroxy-5Beta-Cholest-24-Enoyl Coenzyme A Hydratase, encoded by HSD17B4.
- 2 H+ + 2 NADPH + O2 + 3alpha,7alpha,24-Trihydroxy-5beta-cholestanoyl-CoA → 3alpha,7alpha-Dihydroxy-5beta-cholest-24-enoyl-CoA + 3 H2O + 2 NADP+ in the peroxisome/glyoxysome. Hydroxysteroid (17-Beta) Dehydrogenase 4, encoded by HSD17B4.
- 3alpha,7alpha-Dihydroxy-5beta-cholest-24-enoyl-CoA + FADH2 + 0.5 O2 → FAD + 3alpha,7alpha,24-Trihydroxy-5beta-cholestanoyl-CoA in the peroxisome/glyoxysome. Acyl-Coenzyme A oxidase 2, branched chain, encoded by ACOX2.
- ATP + CoA + 3alpha,7alpha,12alpha-Trihydroxy-5beta-cholestanoate → AMP + 3alpha,7alpha,12alpha-Trihydroxy-5beta-cholestanoyl-CoA + Diphosphate in the peroxisome/glyoxysome. Very-long-chain-fatty-acid-CoA ligase (EC 6.2.1.7), encoded by SLC27A2.
- 3alpha,7alpha,12alpha-Trihydroxy-5beta-cholestanoyl-CoA → 3alpha,7alpha,12alpha-Trihydroxy-5beta-cholestanoyl-CoA(S) in the peroxisome/glyoxysome. Alpha-methylacyl-CoA racemase, encoded by AMACR or AMACR.
- 3alpha,7alpha,12alpha-Trihydroxy-5beta-cholestanoyl-CoA(S) + FADH2 + O2 → 3alpha,7alpha,12alpha-Trihydroxy-5beta-cholest-24-enoyl-CoA + FAD + 2 H2O in the peroxisome/glyoxysome. Acyl-Coenzyme A oxidase 2, branched chain, encoded by ACOX2.
- 3alpha,7alpha,12alpha-Trihydroxy-5beta-cholest-24-enoyl-CoA + H+ + NADPH + O2 → 3alpha,7alpha,12alpha-Trihydroxy-5beta-24-oxocholestanoyl-CoA + H2O + NADP+ in the peroxisome/glyoxysome. Hydroxysteroid (17-beta) dehydrogenase 4, encoded by HSD17B4.
- 3alpha,7alpha,12alpha-Trihydroxy-5beta-24-oxocholestanoyl-CoA + CoA → Choloyl-CoA(4-) + Propanoyl-CoA in the peroxisome/glyoxysome. Peroxisomal thiolase 2 (EC 2.3.1.176), encoded by SCP2.
- Choloyl-CoA(4-) + Glycine → CoA + Glycocholate in the peroxisome/glyoxysome. Bile acid Coenzyme A: amino acid N-acyltransferase (EC 2.3.1.65), encoded by BAAT.
- Choloyl-CoA(4-) + Taurine → CoA + Taurocholic acid in the peroxisome/glyoxysome. Bile acid Coenzyme A: amino acid N-acyltransferase (EC 2.3.1.65), encoded by BAAT.
- Choloyl-CoA(4-) + H2O ⇌ Cholate c + CoA + H+ in the peroxisome/glyoxysome. Palmitoyl Coenzyme A Hydrolase, encoded by ACOT8 or ACOT4 or BAAT.
- 3alpha,7alpha,12alpha-Trihydroxy-5beta-cholest-24-enoyl-CoA + H2O → 3alpha,7alpha,12alpha,24-Tetrahydroxy-5beta-cholestanoyl-CoA in the peroxisome/glyoxysome. (24R,25R)-3alpha,7alpha,12alpha,24-tetrahydroxy-5beta-cholestanoyl- CoA hydro-lyase Bile acid biosynthesis EC:4.2.1.107, encoded by HSD17B4.
- 3alpha,7alpha,12alpha,24-Tetrahydroxy-5beta-cholestanoyl-CoA + NAD+ → 3alpha,7alpha,12alpha-Trihydroxy-5beta-24-oxocholestanoyl-CoA + H+ + NADH in the peroxisome/glyoxysome. Hydroxysteroid (17-beta) dehydrogenase 4 Bile acid biosynthesis EC:1.1.1.35, encoded by HSD17B4.
- 3alpha,7alpha,12alpha-Trihydroxy-5beta-cholestanoyl-CoA + O2 → 3alpha,7alpha,12alpha-Trihydroxy-5beta-cholest-24-enoyl-CoA + Hydrogen peroxide in the peroxisome/glyoxysome. Acyl-Coenzyme A dehydrogenase family, member 9 Bile acid biosynthesis EC:1.3.3.6, encoded by ACAD9.
- ATP + Ammonium + Xanthosine 5'-phosphate → AMP + GMP + 2 H+ + Diphosphate in the cytosol. GMP synthase (EC 6.3.5.2), encoded by GMPS.
- ATP + Cholate c + CoA → AMP + Choloyl-CoA(4-) + Diphosphate in the endoplasmic reticulum. Cholate:CoA ligase (AMP-forming) Bile acid biosynthesis EC:6.2.1.7, encoded by SLC27A5.
- Choloyl-CoA(4-) + Glycine ⇌ CoA + Glycocholate in the cytosol. Choloyl-CoA:glycine N-choloyltransferase Bile acid biosynthesis / Taurine and hypotaurine metabolism EC:2.3.1.65, encoded by BAAT.
- Glycocholate + 3'-Phosphoadenylyl sulfate → Glycocholic acid 3-sulfate + H+ + Adenosine 3',5'-bisphosphate in the cytosol. Glycocholic acid sulfotransferase, encoded by SULT2A1.
- Choloyl-CoA(4-) + Taurine ⇌ CoA + Taurocholic acid in the cytosol. Choloyl-CoA:glycine N-choloyltransferase Bile acid biosynthesis / Taurine and hypotaurine metabolism EC:2.3.1.65, encoded by BAAT.
- 3'-Phosphoadenylyl sulfate + Taurocholic acid → H+ + Adenosine 3',5'-bisphosphate + Taurocholic acid 3-sulfate in the cytosol. Taurocholic acid sulfotransferase, encoded by SULT2A1.
- Chenodeoxycholate + ATP + CoA → AMP + Chenodeoxycholoyl coenzyme a + Diphosphate in the endoplasmic reticulum. Chenodeoxycholate:CoA ligase (AMP-forming) Bile acid biosynthesis EC:6.2.1.7 (EC 6.2.1.3), encoded by SLC27A5 or SLC27A2.
- Cholate c + H2O + NADP+ → Deoxycholate + H+ + NADPH + O2 in the endoplasmic reticulum. RE2112R, encoded by CYP7A1.
- Deoxycholate + UDP-D-glucuronate → Deoxycholic acid-24glucuronide, CDA-24G + UDP in the endoplasmic reticulum. UDP-Glucuronosyltransferase (UGT) ER (deoxycholic acid), encoded by UGT2B7 or UGT2A1.
- Deoxycholate + UDP-D-glucuronate → Deoxycholic acid-3glucuronide, CDA-3G + UDP in the endoplasmic reticulum. UDP-Glucuronosyltransferase (UGT) ER (deoxycholic acid), encoded by UGT2B7 or UGT2A1.
- ATP + CoA + Deoxycholate → Deoxycholoyl-CoA + AMP + Diphosphate in the endoplasmic reticulum. Cholate- Coenzyme A Ligase, encoded by SLC27A5.
- 2 NADP+ + 3alpha,7alpha-Dihydroxy-5beta-cholestane ⇌ 2 H+ + 2 NADPH + 7alpha-Hydroxycholest-4-en-3-one in the mitochondria. 3Alpha-Hydroxysteroid 3-Dehydrogenase (Si-Specific), no gene assigned.
- NAD+ + 27-Hydroxycholesterol ⇌ H+ + NADH + 7alpha-Hydroxycholest-4-en-3-one in the mitochondria. RE2814, no gene assigned.
- 20alpha-hydroxy cholesterol + NAD+ ⇌ H+ + NADH + 7alpha-Hydroxycholest-4-en-3-one in the mitochondria. Steroid Delta-Isomerase, encoded by HSD3B1 or HSD3B2.
- Lithocholate + H+ + NADPH + O2 → Deoxycholate + H2O + NADP+ in the cytosol. RE2636, no gene assigned.
- ATP + CoA + Deoxycholate → Deoxycholoyl-CoA + AMP + Diphosphate in the cytosol. Cholate- Coenzyme A Ligase, no gene assigned.
- Deoxycholoyl-CoA + Taurine ⇌ CoA + H+ + Taurodeoxycholate in the cytosol. Bile Acid-CoA:Amino Acid N-Acyltransferase, encoded by BAAT.
- 3'-Phosphoadenylyl sulfate + Taurodeoxycholate → H+ + Adenosine 3',5'-bisphosphate + Taurodeoxycholic acid 3-sulfate in the cytosol. Taurodeoxycholic acid sulfotransferase, encoded by SULT2A1.
- Deoxycholate + Glycine + H+ ⇌ Glycodeoxycholic Acid + H2O in the cytosol. Glycodeoxycholate Amidohydrolase, no gene assigned.
- Glycodeoxycholic Acid + 3'-Phosphoadenylyl sulfate → Glycodeoxycholic acid 3-sulfate + H+ + Adenosine 3',5'-bisphosphate in the cytosol. Glycodeoxycholic acid sulfotransferase, encoded by SULT2A1.
- Deoxycholate + UDP-D-glucuronate → Deoxycholic acid-24glucuronide, CDA-24G + UDP in the cytosol. UDP-Glucuronosyltransferase (UGT) cytosolic (deoxycholic acid), encoded by UGT2B7 or UGT2A1.
- Deoxycholate + UDP-D-glucuronate → Deoxycholic acid-3glucuronide, CDA-3G + UDP in the cytosol. UDP-Glucuronosyltransferase (UGT) cytosolic (deoxycholic acid), encoded by UGT2B7 or UGT2A1.
- Deoxycholate + 3'-Phosphoadenylyl sulfate → Deoxycholic acid 3-sulfate + H+ + Adenosine 3',5'-bisphosphate in the cytosol. Deoxycholic acid sulfotransferase, encoded by SULT2A1.
- Deoxycholate + H+ + NADPH + O2 → 3-dehydro-Deoxycholate + 2 H2O + NADP+ in the cytosol. 3-dehydro-deoxycholic acid formation, encoded by CYP3A4.
- 5Beta-Cholestan-3Alpha,7Alpha,12Alpha,24(S)-Tetrol + H+ + NADPH + O2 → 5Beta-Cholestan-3Alpha,7Alpha,12Alpha,24(S),27-Pentol + H2O + NADP+ in the mitochondria. Cholestanetriol 26-Monooxygenase, encoded by CYP27A1.
- 5Beta-Cholestan-3Alpha,7Alpha,12Alpha,24(S),27-Pentol + NADP+ → 3Alpha,7Alpha,12Alpha,24-Tetrahydroxy-5Beta-Cholestan-26-Al + H+ + NADPH in the mitochondria. Cholestanetriol 26-Monooxygenase, encoded by CYP27A1.
- 3Alpha,7Alpha,12Alpha,24-Tetrahydroxy-5Beta-Cholestan-26-Al + 3 H+ + NADPH + O2 → TetraHCA + H2O + NADP+ in the mitochondria. Cholestanetriol 26-Monooxygenase, encoded by CYP27A1.
- 5Beta-Cholestane-3Alpha,7Alpha,24-Triol + H+ + NADPH + O2 → 5Beta-Cholestane-3Alpha,7Alpha,24,26-Tetrol + H2O + NADP+ in the mitochondria. Cholestanetriol 26-Monooxygenase, encoded by CYP27A1.
- 5Beta-Cholestane-3Alpha,7Alpha,24,26-Tetrol + H+ + NADPH + O2 → 3Alpha,7Alpha,24-Trihydroxy-5Beta-Cholestan-26-Al + 2 H2O + NADP+ in the mitochondria. Cholestanetriol 26-Monooxygenase, encoded by CYP27A1.
- 3Alpha,7Alpha,24-Trihydroxy-5Beta-Cholestan-26-Al + NADPH + O2 → 3,7,24THCA + H2O + NADP+ in the mitochondria. Cholestanetriol 26-Monooxygenase, encoded by CYP27A1.
- 3,7,24THCA + ATP + CoA + H+ + Hydroxide ion → 3,7,24Thca Coenzyme A + AMP + H2O + Diphosphate in the cytosol. Cholate Coenzyme A Ligase, encoded by SLC27A5 or SLC27A2.
- Chsterol c + H+ + NADPH + O2 → 27-Hydroxycholesterol + H2O + NADP+ in the mitochondria. Cholestanetriol 26-Monooxygenase, encoded by CYP27A1.
- 27-Hydroxycholesterol + H+ + NADPH + O2 → H2O + NADP+ + 7-alpha,27-Dihydroxycholesterol in the cytosol. 25/26-Hydroxycholesterol 7Alpha-Hydroxylase, encoded by CYP7B1.
- NAD+ + 7-alpha,27-Dihydroxycholesterol → 7Alpha,26-Dihydroxycholest-4-En-3-One + H+ + NADH in the cytosol. Cholest-5-Ene-3Beta, 7Alpha-Diol 3Beta-Dehydrogenase, encoded by HSD3B7.
- 7Alpha,26-Dihydroxycholest-4-En-3-One + H+ + NADPH + O2 → 7Alpha,12Alpha,26-Trihydroxycholest-4-En-3-One + H2O + NADP+ in the cytosol. 7Alpha-Hydroxycholest-4-En-3-One 12Alpha-Hydroxylase, encoded by CYP8B1.
- 7Alpha,12Alpha,26-Trihydroxycholest-4-En-3-One + H+ + NADPH → 5Beta-Cholestan-7Alpha,12Alpha,27-Triol-3-One + NADP+ in the cytosol. Delta4-3-Oxosteroid 5Beta-Reductase, encoded by AKR1D1.
- 5Beta-Cholestan-7Alpha,12Alpha,27-Triol-3-One + H+ + NADPH → NADP+ + 3alpha,7alpha,12alpha,26-Tetrahydroxy-5beta-cholestane in the cytosol. 3Alpha-Hydroxysteroid 3-Dehydrogenase (Si-Specific), encoded by AKR1C4.
- 7Alpha,26-Dihydroxycholest-4-En-3-One + H+ + NADPH → 7Alpha,26-Dihydroxy-5Beta-Cholestan-3-One + NADP+ in the cytosol. Delta4-3-Oxosteroid 5Beta-Reductase, encoded by AKR1D1.
- 7Alpha,26-Dihydroxy-5Beta-Cholestan-3-One + H+ + NADPH → NADP+ + 3alpha,7alpha,26-Trihydroxy-5beta-cholestane in the cytosol. 3Alpha-Hydroxysteroid 3-Dehydrogenase (Si-Specific), encoded by AKR1C4.
- Chsterol c + H+ + NADPH + O2 → 20alpha-hydroxy cholesterol + H2O + NADP+ in the endoplasmic reticulum. Cholesterol 25-Hydroxylase, encoded by CH25H.
- 20alpha-hydroxy cholesterol + NAD+ → H+ + NADH + 7alpha-Hydroxycholest-4-en-3-one in the endoplasmic reticulum. 3Beta-Hydroxy-Delta5-Steroid Dehydrogenase, encoded by HSD3B1 or HSD3B2.
- Chsterol c + H+ + NADPH + O2 → H2O + NADP+ + 27-Hydroxycholesterol in the endoplasmic reticulum. Cholesterol 25-Hydroxylase, encoded by CH25H.
- H+ + NADPH + O2 + 27-Hydroxycholesterol → H2O + NADP+ + 7-alpha,27-Dihydroxycholesterol in the endoplasmic reticulum. Oxysterol 7alpha-hydroxylase (EC 1.14.13.17), encoded by CYP7B1.
- Chsterol c + H+ + NADPH + O2 → H2O + NADP+ + 27-Hydroxycholesterol in the cytosol. Cholesterol 25-Hydroxylase, encoded by CH25H.
- H+ + NADPH + O2 + 27-Hydroxycholesterol → H2O + NADP+ + 7-alpha,27-Dihydroxycholesterol in the cytosol. RE1803 (EC 1.14.13.17), no gene assigned.
- Lithocholate + 2 H+ + NADPH + O2 → Hyodesoxycholic Acid + H2O + NADP+ in the cytosol. Lithocholic acid 1beta-hydroxylase, encoded by CYP3A4.
- Hyodesoxycholic Acid + UDP-D-glucuronate → H+ + Hyodeoxycholic acid-6glucuronide, HDCA-6G + UDP in the cytosol. UDP-Glucuronosyltransferase (UGT) cytosolic (hyodeoxycholic acid), encoded by UGT2B4 or UGT2B7 or UGT2A1 or UGT2A3.
- Hyodesoxycholic Acid + UDP-D-glucuronate → H+ + Hyodeoxycholic acid-24glucuronide, HDCA-24G + UDP in the cytosol. UDP-Glucuronosyltransferase (UGT) cytosolic (hyodeoxycholic acid), encoded by UGT1A3 or UGT2A1 or UGT2A3.
- 3alpha,7alpha,12alpha-Trihydroxy-5beta-24-oxocholestanoyl-CoA + CoA → Choloyl-CoA(4-) + Propanoyl-CoA in the mitochondria. Propanoyl Coenzyme A C-Acyltransferase, encoded by ACAA1 or SCP2 or MYO5B.
- Choloyl-CoA(4-) + H2O ⇌ Cholate c + CoA + H+ in the mitochondria. Palmitoyl Coenzyme A Hydrolase, encoded by ACOT2 or ACOT7.
- H2O + Propanoyl-CoA → CoA + H+ + Propionate (n-C3:0) in the mitochondria. Palmitoyl Coenzyme A Hydrolase, encoded by ACOT2 or ACOT7.
- Cholate c + UDP-D-glucuronate → Cholic acid-24glucuronide, CA-24G + UDP in the endoplasmic reticulum. UDP-Glucuronosyltransferase (UGT) (cholic acid), encoded by UGT2A1.
- Hyocholic acid; gamma-Muricholate + UDP-D-glucuronate → Hyocholic acid-24glucuronide, HCA-24G + UDP in the endoplasmic reticulum. UDP-Glucuronosyltransferase (UGT) (hyocholic acid), encoded by UGT2B7 or UGT2A1 or UGT2A3.
- Lithocholate + UDP-D-glucuronate → Lithocholic acid-3glucuronide, CDCA-3G + UDP in the endoplasmic reticulum. UDP-Glucuronosyltransferase (UGT) ER (lithocholic acid), encoded by UGT2B7 or UGT2A1 or UGT2A3.
- 3alpha,7alpha,12alpha-Trihydroxy-5beta-cholestanoyl-CoA → 3alpha,7alpha,12alpha-Trihydroxy-5beta-cholestanoyl-CoA(S) in the mitochondria. Alpha-Methylacyl Coenzyme A Racemase, encoded by AMACR.
- 3alpha,7alpha,12alpha-Trihydroxy-5beta-cholestanoyl-CoA(S) + O2 → 3alpha,7alpha,12alpha-Trihydroxy-5beta-cholest-24-enoyl-CoA + Hydrogen peroxide in the mitochondria. Acyl Coenzyme A Oxidase, encoded by ACOX3 or ACOX1.
- Lithocholate + H+ + NADPH + O2 → 3-dehydro-Lithocholate + 2 H2O + NADP+ in the cytosol. 3-dehydro-lithocholic acid formation, encoded by CYP3A4.
- Lithocholate + H+ + NADPH + O2 → Deoxycholate + H2O + NADP+ in the endoplasmic reticulum. RE2636, encoded by CYP8B1.
- Lithocholate + ATP + Taurine → Taurolithocholate + AMP + H+ + Diphosphate in the cytosol. Bile Acid-CoA:Amino Acid N-Acyltransferase, encoded by BAAT.
- Taurolithocholate + 3'-Phosphoadenylyl sulfate → 2-[(4R)-4-[(1S,2S,5R,7R,10R,11S,14R,15R)-2,15-dimethyl-5-(sulfonatooxy)tetracyclo[8.7.0.0^{2,7}.0^{11,15}]heptadecan-14-yl]pentanamido]ethane-1-sulfonate + H+ + Adenosine 3',5'-bisphosphate in the cytosol. Taurolithocholic Acid 3-Sulfate, encoded by SULT2A1.
- Lithocholate + ATP + Taurine → Taurolithocholate + AMP + H+ + Diphosphate in the peroxisome/glyoxysome. Bile Acid-CoA:Amino Acid N-Acyltransferase, encoded by BAAT.
- Lithocholate + ATP + Glycine → Glycolithocholate + AMP + H+ + Diphosphate in the cytosol. Bile Acid-CoA:Amino Acid N-Acyltransferase, encoded by BAAT.
- Glycolithocholate + 3'-Phosphoadenylyl sulfate → Sulfoglycolithocholate(2-) + H+ + Adenosine 3',5'-bisphosphate in the cytosol. Formation of Sulfoglycolithocholate, encoded by SULT2A1.
- Sulfoglycolithocholate(2-) + H2O → Glycolithocholate + H+ + Sulfate in the cytosol. Steryl-Sulfatase, encoded by STS.
- Choloyl-CoA(4-) + H2O → Cholate c + CoA + H+ in the cytosol. Palmitoyl Coenzyme A Hydrolase, encoded by ACOT6 or ACOT1 or BAAT or ACOT8.
- Cholate c + 3'-Phosphoadenylyl sulfate → Cholic acid 3-sulfate + H+ + Adenosine 3',5'-bisphosphate in the cytosol. Cholic acid sulfotransferase, encoded by SULT2A1.
- Cholate c + H+ + NADPH + O2 → 3-Dehydrocholic acid; 3oxo-7alpha,12alpha-Dihydroxy-5beta-cholan-24-oic acid + 2 H2O + NADP+ in the cytosol. 3-dehydrocholic acid formation, encoded by CYP3A4.
- Cholate c + H2O + NADP+ → Deoxycholate + H+ + NADPH + O2 in the cytosol. RE2112, no gene assigned.
- Cholate c + UDP-D-glucuronate → Cholic acid-24glucuronide, CA-24G + UDP in the cytosol. UDP-Glucuronosyltransferase (UGT) cytosolic (cholic acid), encoded by UGT2A1.
- TetraHCA + ATP + CoA → 25(R)Tetrahca Coenzyme A + AMP + H2O + Diphosphate in the cytosol. Cholate Coenzyme A Ligase, encoded by SLC27A5 or SLC27A2.
- 25(R)Tetrahca Coenzyme A → 3alpha,7alpha,12alpha,24-Tetrahydroxy-5beta-cholestanoyl-CoA in the peroxisome/glyoxysome. Alpha-Methylacyl Coenzyme A Racemase, encoded by AMACR.
- 3,7,24Thca Coenzyme A → 3alpha,7alpha,24-Trihydroxy-5beta-cholestanoyl-CoA in the peroxisome/glyoxysome. Alpha-Methylacyl Coenzyme A Racemase, encoded by AMACR.
- Chsterol c + H+ + NADPH + O2 → H2O + NADP+ + 24-Hydroxycholesterol in the cytosol. Cholesterol 24-Hydroxylase, encoded by CYP46A1.
- H+ + NADPH + O2 + 24-Hydroxycholesterol → H2O + NADP+ + 7-alpha,24(S)-Dihydroxycholesterol in the cytosol. 24-Hydroxycholesterol 7Alpha-Hydroxylase, encoded by CYP39A1.
- NAD+ + 7-alpha,24(S)-Dihydroxycholesterol → 7Alpha,24-Dihydroxycholest-4-En-3-One + H+ + NADH in the cytosol. Cholest-5-Ene-3Beta, 7Alpha-Diol 3Beta-Dehydrogenase, encoded by HSD3B7.
- 7Alpha,24-Dihydroxycholest-4-En-3-One + H+ + NADPH + O2 → 4-Cholesten-7',12',24-Triol-3-One + H2O + NADP+ in the cytosol. 7Alpha-Hydroxycholest-4-En-3-One 12Alpha-Hydroxylase, encoded by CYP8B1.
- 4-Cholesten-7',12',24-Triol-3-One + H+ + NADPH → 7Alpha,24-Dihydroxy-5Beta-Cholestan-3-One + NADP+ in the cytosol. Delta4-3-Oxosteroid 5Beta-Reductase, encoded by AKR1D1.
- 7Alpha,24-Dihydroxy-5Beta-Cholestan-3-One + H+ + NADPH → 5Beta-Cholestan-3Alpha,7Alpha,12Alpha,24(S)-Tetrol + NADP+ in the cytosol. 3Alpha-Hydroxysteroid 3-Dehydrogenase (Si-Specific), encoded by AKR1C4.
- 7Alpha,24-Dihydroxycholest-4-En-3-One + H+ + NADPH → 7Alpha,24Alpha-Dihydroxy-5Beta-Cholestan-3-One + NADP+ in the cytosol. Delta4-3-Oxosteroid 5Beta-Reductase, encoded by AKR1D1.
- 7Alpha,24Alpha-Dihydroxy-5Beta-Cholestan-3-One + H+ + NADPH → 5Beta-Cholestane-3Alpha,7Alpha,24-Triol + NADP+ in the cytosol. 3Alpha-Hydroxysteroid 3-Dehydrogenase (Si-Specific), encoded by AKR1C4.
- Chenodeoxycholate + UDP-D-glucuronate → Chenodeoxycholic acid-24glucuronide, CDCA-24G + UDP in the endoplasmic reticulum. UDP-Glucuronosyltransferase (UGT) (chenodeoxycholic acid), encoded by UGT1A3 or UGT2A1 or UGT2A3.
- Chenodeoxycholate + UDP-D-glucuronate → Chenodeoxycholic acid-3glucuronide, CDCA-3G + UDP in the endoplasmic reticulum. UDP-Glucuronosyltransferase (UGT) ER (chenodeoxycholic acid), encoded by UGT2B7 or UGT2A1 or UGT2A3.
- Hyodesoxycholic Acid + UDP-D-glucuronate → H+ + Hyodeoxycholic acid-24glucuronide, HDCA-24G + UDP in the endoplasmic reticulum. UDP-Glucuronosyltransferase (UGT) (hyodeoxycholic acid), encoded by UGT1A3 or UGT2A1 or UGT2A3.
- Hyodesoxycholic Acid + UDP-D-glucuronate → H+ + Hyodeoxycholic acid-6glucuronide, HDCA-6G + UDP in the endoplasmic reticulum. UDP-Glucuronosyltransferase (UGT) ER (hyodeoxycholic acid), encoded by UGT2B4 or UGT2B7 or UGT2A1 or UGT2A3.
- Lithocholate + UDP-D-glucuronate → Lithocholic acid-24glucuronide, CDCA-24G + UDP in the cytosol. UDP-Glucuronosyltransferase (UGT) cytosolic (lithocholic acid), encoded by UGT1A3 or UGT2B7 or UGT2A1 or UGT2A3.
- Lithocholate + UDP-D-glucuronate → Lithocholic acid-24glucuronide, CDCA-24G + UDP in the endoplasmic reticulum. UDP-Glucuronosyltransferase (UGT) ER (lithocholic acid), encoded by UGT1A3 or UGT2B7 or UGT2A1 or UGT2A3.
- Lithocholate + UDP-D-glucuronate → Lithocholic acid-3glucuronide, CDCA-3G + UDP in the cytosol. UDP-Glucuronosyltransferase (UGT) cytosolic (lithocholic acid), encoded by UGT2B7 or UGT2A1 or UGT2A3.
- Lithocholate + 3'-Phosphoadenylyl sulfate → H+ + Lithocholic acid 3-sulfate + Adenosine 3',5'-bisphosphate in the cytosol. Lithocholic acid sulfotransferase, encoded by SULT2A1.
- Hyocholic acid; gamma-Muricholate + UDP-D-glucuronate → Hyocholic acid-6glucuronide, HCA-6G + UDP in the endoplasmic reticulum. UDP-Glucuronosyltransferase (UGT) ER (hyocholic acid), encoded by UGT2B4 or UGT2B7.
- Chsterol c + H+ + NADPH + O2 → H2O + NADP+ + 27-Hydroxycholesterol in the mitochondria. Cytochrome P450 27 (EC 1.14.13.15), encoded by CYP27A1.
- ATP + CoA + 3alpha,7alpha-Dihydroxy-5beta-cholestanate → AMP + 3alpha,7alpha-Dihydroxy-5beta-cholestanoyl-CoA + Diphosphate in the endoplasmic reticulum. Very-long-chain-fatty-acid-CoA ligase (EC 6.2.1.7), encoded by SLC27A2 or SLC27A5.
- ATP + CoA + 3alpha,7alpha,12alpha-Trihydroxy-5beta-cholestanoate → AMP + 3alpha,7alpha,12alpha-Trihydroxy-5beta-cholestanoyl-CoA + Diphosphate in the endoplasmic reticulum. Very-long-chain-fatty-acid-CoA ligase (EC 6.2.1.7), encoded by SLC27A2.